Category: Bipolar Disorder
Organism: Homo sapiens
Source: DisGeNet, disease

Members (496):
- ABCA13, ABCB1, ACADS, ACE, ACTB, ADARB1, ADCY2, ADCY3, ADCY8, ADCYAP1, ADM, ADRA1A, ADRA2C, ADRB2, AFG1L, AGT, AHI1, AKAP10, AKR1C3, AKR1C4, AKT1, AKT2, ALDH2, ALOX12, ANK3, ANKK1, APOD, APOE, APP, ARHGEF10, ARRB2, ASMT, ASTN2, ATF4, ATF5, ATP1A1, ATP1A2, ATP1A3, ATP2A2, AVP, AVPR1B, BAG1, BCHE, BCL2, BCL9, BCR, BDKRB2, BDNF, BHLHE40, BHLHE41
- BID, BMAL1, BMAL2, BRCA2, BRD1, C9orf72, CACNA1A, CACNA1B, CACNA1C, CACNA1D, CACNB2, CACNG5, CALB1, CALCA, CALM2, CALR, CAMK2A, CARTPT, CASP8, CBLIF, CBS, CCKAR, CCL2, CDH17, CDH7, CHMP1B, CHRFAM7A, CHRM2, CHRM3, CHRNA2, CHRNA6, CHRNA7, CHRNB3, CLEC10A, CLOCK, CNR1, CNR2, CNTN4, CNTN6, CNTNAP2, COMT, CPLX1, CPLX2, CREB1, CREBBP, CREM, CRH, CRHBP, CRHR1, CRHR2
- CRY1, CRY2, CSMD1, CSNK1D, CSNK1E, CSRP1, CTLA4, CTNND2, CUX2, CXCL8, DAO, DAOA, DAZAP1, DBH, DBN1, DBNL, DCLK1, DCTN5, DDC, DGKB, DGKH, DIO2, DISC1, DIXDC1, DKK4, DLG2, DLG3, DLG4, DLX1, DNAH8, DNAJB1, DNMT1, DOCK9, DOK5, DORIP1, DPYSL2, DRD1, DRD2, DRD3, DRD4, DRD5, DSCAM, DTNBP1, DUSP6, EGR2, EGR3, EHHADH, ERBB3, ERBB4, ERVW-1
- ESR1, F9, FABP7, FADS2, FBXL3, FEZ1, FGF17, FGF20, FGFR1, FGFR2, FKBP1A, FKBP5, FMR1, FOXO3, FOXP3, FYN, FZD4, G6PD, GABRA1, GABRA3, GABRA5, GABRB1, GABRB2, GABRB3, GABRG1, GABRR1, GABRR2, GAD1, GAD2, GAL, GAP43, GCH1, GDNF, GFAP, GLO1, GLYAT, GNAL, GNB1L, GNB3, GPR50, GPR78, GPRC5D, GPRIN2, GRIA1, GRIA2, GRIA3, GRIA4, GRID1, GRIK1, GRIK2
- GRIK3, GRIK4, GRIK5, GRIN1, GRIN2A, GRIN2B, GRIN3A, GRK3, GRM3, GRM4, GRM5, GRM7, GRN, GSK3A, GSK3B, GSTM1, GSTT1, GSTZ1, HCAR2, HCAR3, HIF1A, HINT1, HIP1R, HLA-DRB1, HLA-DRB4, HLA-E, HLA-G, HMGXB4, HPGDS, HSP90B1, HSPA4, HSPA5, HTR1A, HTR1B, HTR2A, HTR2C, HTR3A, HTR3B, HTR4, HTR5A, IFNA13, IFNG, IFT27, IGF1, IGFBP2, IL1B, IL1RN, IL2RB, IL6, IMPA1
- IMPA2, IMPACT, INPP1, INS, ISL1, ITGA9, ITGAM, ITIH1, ITIH3, ITIH4, ITPR1, KCNN3, KCNQ2, KCNQ3, KCTD12, KLK8, LARS2, LBX1, LDHA, LHX5, LINC02694, LMAN2L, MAGI1, MAGI2, MAOA, MAOB, MAP2, MAPK1, MAPT, MBD5, MBL2, MC2R, MC5R, MCHR1, MCHR2, MDGA1, ME2, MFGE8, MLC1, MLLT3, MMP10, MMP3, MMP9, MPPE1, MT-ND1, MTHFD1, MTHFR, MTR, NAPG, NCAM1
- NCAN, NCOR2, NCS1, NDST3, NDUFV1, NDUFV2, NDUFV3, NEDD4, NEFL, NEFM, NEK4, NFIX, NLGN1, NNMT, NOD2, NOS3, NOTCH4, NPAS2, NPAS3, NR1D1, NR2E1, NR3C1, NR3C2, NR4A2, NRG1, NRG3, NRGN, NRTN, NRXN1, NTF3, NTF4, NTNG1, NTNG2, NTRK1, NTRK2, OTX2, P2RX7, PAH, PALB2, PAWR, PBRM1, PCLO, PCNT, PDE10A, PDE4A, PDE4B, PDE9A, PDLIM5, PDYN, PER2
- PER3, PFKFB3, PFKL, PGAM1, PGP, PHETA1, PI4K2B, PIK3C3, PIP4K2A, PIP4K2C, PLA2G1B, PLA2G2A, PLA2G4A, PLA2G6, PLCB1, PLCG1, PLCXD3, PMCH, POLG, POMC, PON1, POU3F2, PPARD, PPID, PPP1R1B, PPP2R2C, PPP3CC, PREP, PRKCI, PRKCZ, PRODH, PROKR2, PSEN2, PSPN, PTGDS, PTPA, PVALB, RACK1, RAPGEF5, RASGRF1, RASGRP1, RELN, REN, RFX4, RGS4, RNF41, ROR1, RORA, RTN4, S100A10
- S100B, S1PR1, SAT1, SCN8A, SEC24C, SEPTIN11, SERPINA1, SEZ6L, SFRP1, SHOX2, SIRT1, SLC12A6, SLC17A6, SLC17A7, SLC18A1, SLC18A2, SLC1A1, SLC1A2, SLC1A3, SLC1A4, SLC1A6, SLC22A16, SLC25A4, SLC39A3, SLC5A3, SLC6A13, SLC6A2, SLC6A3, SLC6A4, SMS, SNAP25, SOD1, SOD2, SORCS2, SP4, SP8, SPR, SRRT, SRSF3, SST, SSTR5, ST3GAL1, ST8SIA2, STAB1, SYN2, SYN3, SYNE1, SYNGR1, TAAR6, TAC1
- TACR1, TAP2, TCF4, TCF7L2, TDO2, TENM4, TGFB1, TGM2, TH, TIMELESS, TLL2, TLR2, TLR4, TMSB10, TNF, TOM1, TPH1, TPH2, TPO, TRPC3, TRPC7, TRPM2, TSHB, TSHZ1, TSNAX, TSPAN8, TSPO, TUBA8, UCP2, UHMK1, ULK4, USP46, VAPA, VDR, VEGFA, VGF, VIP, VIPR2, WFS1, WHRN, XBP1, YWHAE, YWHAH, YWHAZ, ZDHHC8, ZNF804A